superpathway of L-alanine fermentation (Stickland reaction)

Organisms with evidence: Sulfurisphaera tokodaii str. 7, Methanothermobacter thermautotrophicus str. Delta H, Thermotoga maritima, Trichomonas vaginalis, Clostridium acetobutylicum, Hydrogenobacter thermophilus, Pyrococcus furiosus, Methanococcus maripaludis, Chlamydomonas reinhardtii, Arabidopsis thaliana, Escherichia coli str. K-12 substr. MG1655, Homo sapiens, Panicum miliaceum, Leuconostoc mesenteroides subsp. cremoris, Lactiplantibacillus plantarum, Enterococcus faecium, Anaerotignum propionicum, Megasphaera elsdenii, Fructilactobacillus sanfranciscensis, Mycoplasmoides pneumoniae M129, Paracoccus denitrificans, Roseovarius nubinhibens ISM, Salmonella enterica subsp. enterica serovar Typhimurium str. LT2, Clostridium kluyveri, Methanosarcina thermophila, Acetoanaerobium sticklandii, Clostridium acetobutylicum ATCC 824
Source: MetaCyc
The source copy stores no step order; order and directions below are inferred from shared metabolites.

Identifier: PROPFERM-PWY
Synonyms: propionate fermentation, nonrandomizing pathway; acrylate pathway; propionate fermentation; L-alanine fermentation to propionate and acetate; L-alanine fermentation to propanoic and acetatic acids
Pathway class: Fermentation to Acetate; Amino Acid Fermentation (Stickland reactions); Fermentation to Propanoate
Sub-pathways: acetate and ATP formation from acetyl-CoA I; pyruvate fermentation to propanoate II (acrylate pathway); L-alanine degradation V (oxidative Stickland reaction)
Linked pathways: (R)-lactate -> L-alanine degradation II (to D-lactate)
Expected taxonomic range: Bacillota
Key reactions: D-Lactoyl-CoA dehydratase; D-Lactoyl-CoA dehydratase; D-Lactoyl-CoA dehydratase; D-Lactoyl-CoA dehydratase; D-Lactoyl-CoA dehydratase

Reaction steps:
1. acetyl-CoA + CO2 + 2 reduced ferredoxin [iron-sulfur] cluster + H+ <=> pyruvate + coenzyme A + 2 oxidized ferredoxin [iron-sulfur] cluster (EC 1.2.7.1; PYRUFLAVREDUCT-RXN)
   enzyme: pyruvate:ferredoxin oxidoreductase [Sulfolobus tokodaii], encoded by ST2300 (P72578); cofactors: a [4Fe-4S] iron-sulfur cluster, thiamine diphosphate, Mg2+
   enzyme: pyruvate synthase [Methanothermobacter thermautotrophicus], encoded by porA (MTH_1739) + porB (MTH_1738) + porC (MTH_1740) + porD (MTH_1740.1); cofactors: a [4Fe-4S] iron-sulfur cluster
   enzyme: pyruvate:ferredoxin oxidoreductase, gene not recorded; cofactors: thiamine diphosphate
   enzyme: pyruvate synthase, gene not recorded
   enzyme: pyruvate:ferredoxin oxidoreductase, gene not recorded (protein α subunit + β subunit); cofactors: a [4Fe-4S] iron-sulfur cluster, thiamine diphosphate; inhibited by coenzyme A (competitive)
   enzyme: pyruvate-ferredoxin oxidoreductase, gene not recorded
   enzyme: pyruvate:ferredoxin oxidoreductase [Thermotoga maritima], encoded by porA (TM_0017) + porB (TM_0018) + porC (TM_0015) + porD (TM_0016); cofactors: a [2Fe-2S] iron-sulfur cluster, a [4Fe-4S] iron-sulfur cluster, thiamine diphosphate; inhibited by nitrite
   enzyme: pyruvate:ferredoxin oxidoreductase [Trichomonas vaginalis], encoded by pfoA (Q27088); cofactors: a [4Fe-4S] iron-sulfur cluster, thiamine diphosphate; inhibited by acetyl-CoA (competitive)
   enzyme: pyruvate synthase [Clostridium acetobutylicum], encoded by pfoA (Q97GY6); cofactors: thiamine diphosphate; inhibited by coenzyme A
   enzyme: pyruvate-ferredoxin oxidoreductase, gene not recorded (protein pyruvate-ferredoxin oxidoreductase subunit); cofactors: thiamine, an iron-sulfur cluster
   enzyme: pyruvate:ferredoxin oxidoreductase [Hydrogenobacter thermophilus], encoded by porA (Q9LBF9) + porB (Q9LBF8) + porG (Q9LBF7) + porD (Q9LBG0)
   enzyme: pyruvate ferredoxin oxidoreductase, gene not recorded (protein pyruvate ferredoxin oxidoreductase α subunit + pyruvate ferredoxin oxidoreductase β subunit + pyruvate ferredoxin oxidoreductase δ subunit + pyruvate ferredoxin oxidoreductase γ subunit)
   enzyme: pyruvate:ferredoxin oxidoreductase, gene not recorded
   enzyme: pyruvate synthase [Pyrococcus furiosus], encoded by porG, porD, porB, porA
   enzyme: pyruvate synthase [Hydrogenobacter thermophilus], encoded by porE
   enzyme: pyruvate synthase [Methanococcus maripaludis], encoded by porD, porC, porB, porA
   enzyme: pyruvate synthase [Chlamydomonas reinhardtii], encoded by PFR1
   follows step 7
2. L-alanine + 2-oxoglutarate <=> pyruvate + L-glutamate (EC 2.6.1.2; ALANINE-AMINOTRANSFERASE-RXN)
   enzyme: alanine:2-oxoglutarate aminotransferase [Arabidopsis thaliana], encoded by AOAT1 (At1g23310), AOAT2 (At1g70580)
   enzyme: alanine transaminase, gene not recorded
   enzyme: glutamate—pyruvate aminotransferase [Escherichia coli], encoded by alaA (b2290), alaC (b2379); located in cytosol
   enzyme: alanine aminotransferase [Homo sapiens], encoded by GPT (P24298); cofactors: pyridoxal 5'-phosphate; located in cytosol
   enzyme: L-alanine:2-oxoglutarate aminotransferase [Arabidopsis thaliana], encoded by TAA1 (At1g70560); located in cytoplasm
   enzyme: glutamate—pyruvate aminotransferase, gene not recorded (protein glutamate—pyruvate aminotransferase AlaB)
   enzyme: alanine aminotransferase [Pyrococcus furiosus], encoded by aat (Q9P9M8)
   enzyme: alanine transaminase [Panicum miliaceum], encoded by AlaAT-2 (P34106)
   enzyme: alanine aminotransferase [Homo sapiens], encoded by GPT2 (Q8TD30); located in cytosol
   enzyme: alanine aminotransferase [Escherichia coli], encoded by alaB
3. pyruvate + NADH + H+ <=> (R)-lactate + NAD+ (EC 1.1.1.28; DLACTDEHYDROGNAD-RXN)
   enzyme: D-lactate dehydrogenase [Chlamydomonas reinhardtii], encoded by LDH1 (B0LUZ5)
   enzyme: D-lactate dehydrogenase, gene not recorded (protein D-lactate dehydrogenase subunit); inhibited by arsenate, Mg2+, hydroxylamine, ATP, 2,4-dinitrophenol, EDTA, azide
   enzyme: D-lactate dehydrogenase [Leuconostoc mesenteroides], encoded by D-ldh (P51011)
   enzyme: D-lactate dehydrogenase [Lactobacillus plantarum], encoded by ldhD (lp_2057); cofactors: NAD+
   enzyme: D-lactate dehydrogenase [Escherichia coli], encoded by ldhA (b1380); activated by 2-oxobutanoate, pyruvate (allosteric); inhibited by ATP, oxamate (mixed); located in cytosol
   enzyme: D-lactate dehydrogenase [Enterococcus faecium], encoded by vanH (Q7B609)
   follows step 1
4. propanoyl-CoA + (R)-lactate <=> propanoate + (R)-lactoyl-CoA (EC 2.8.3.1; LACCOA-RXN)
   enzyme: lactate CoA-transferase [Clostridium propionicum], encoded by pct (Q9L3F7)
   enzyme: (R)-lactate-CoA transferase [Megasphaera elsdenii], encoded by pct (G0VND6)
   follows step 6
5. (R)-lactoyl-CoA => H2O + acryloyl-CoA (EC 4.2.1.54; LACTOYL-COA-DEHYDRATASE-RXN)
   enzyme: lactoyl-CoA dehydratase [Clostridium propionicum], encoded by lcdA (G3KIM4) + lcdB (G3KIM3); cofactors: an iron-sulfur cluster, FMN, riboflavin, Mg2+; activated by ATP; inhibited by arsenate, azide, 2,4-dinitrophenol, hydroxylamine
6. acryloyl-CoA + NADH + H+ => propanoyl-CoA + NAD+ (EC 1.3.1.95; RXN-8568)
   enzyme: acryloyl-CoA reductase [Clostridium propionicum], encoded by acrB (G3KIM7) + acrA (G3KIM6) + acrC (G3KIM8); cofactors: FMN, FAD
7. acetate + propanoyl-CoA <=> acetyl-CoA + propanoate (EC 2.8.3.1; PROPIONATE-COA-TRANSFERASE-RXN)
   enzyme: propionate CoA-transferase [Clostridium propionicum], encoded by pct (Q9L3F7)
   enzyme: propanoate-CoA transferase [Megasphaera elsdenii], encoded by pct (G0VND6)
   follows step 9
8. phosphate + acetyl-CoA <=> acetyl phosphate + coenzyme A (EC 2.3.1.8; PHOSACETYLTRANS-RXN)
   enzyme: phosphotransacetylase [Lactobacillus sanfranciscensis], encoded by pta (Q9F1X6)
   enzyme: phosphotransacetylase [Clostridium acetobutylicum], encoded by pta (CA_C1742); activated by K+, ammonium; inhibited by Na+
   enzyme: phosphate acetyltransferase [Escherichia coli], encoded by pta (b2297); activated by phosphoenolpyruvate, pyruvate; inhibited by NADH (noncompetitive), pyruvate, NADPH (noncompetitive), phosphoenolpyruvate, ATP (noncompetitive), ADP (noncompetitive); located in cytosol
   enzyme: phosphotransacetylase, gene not recorded; cofactors: K+; inhibited by phosphate, Na+, sulfate, arsenate
   enzyme: phosphate acetyltransferase [Mycoplasma pneumoniae], encoded by pta (MPN_428); located in cytosol
   enzyme: phosphotransacetylase, gene not recorded
   enzyme: phosphate acetyltransferase [Paracoccus denitrificans], encoded by pta (P39197)
   enzyme: phosphate acetyltransferase, gene not recorded
   enzyme: phosphate acetyltransferase [Roseovarius nubinhibens], encoded by pta (A3SR26)
   enzyme: phosphate acetyltransferase [Escherichia coli], encoded by eutD (b2458); activated by pyruvate; located in cytosol
   enzyme: phosphate acetyltransferase [Chlamydomonas reinhardtii], encoded by PAT2 (A8IZZ9); located in chloroplast
   enzyme: phosphate acetyltransferase [Thermotoga maritima], encoded by pta (TM_1130); activated by Mg2+, ammonium chloride; inhibited by ammonium sulfate; located in cytosol
   enzyme: phosphate acetyltransferase [Salmonella enterica], encoded by pduL (STM2047)
   enzyme: phosphate acetyltransferase [Clostridium kluyveri], encoded by pta (A5N801)
   enzyme: phosphate acetyltransferase [Methanosarcina thermophila], encoded by pta; located in plasma membrane
9. ADP + acetyl phosphate <=> ATP + acetate (EC 2.7.2.15, 2.7.2.1; ACETATEKIN-RXN)
   enzyme: acetate kinase [Salmonella enterica], encoded by eutP (STM2469), eutQ (STM2468)
   enzyme: acetate kinase, gene not recorded
   enzyme: acetate kinase [[Clostridium] sticklandii], encoded by ackA (E3PRH0)
   enzyme: acetate kinase [Escherichia coli], encoded by purT (b1849); located in cytosol
   enzyme: acetate kinase [Thermotoga maritima], encoded by ackA (TM_0274); cofactors: Mn2+; located in cytosol
   enzyme: acetate kinase [Clostridium acetobutylicum], encoded by ackA (CA_C1743); cofactors: Mn2+; inhibited by p-hydroxymercuribenzoate, Hg2+
   enzyme: acetate kinase, gene not recorded (protein Ack); cofactors: Mg2+; inhibited by phenylglyoxal, diethylpyrocarbonate
   enzyme: acetate kinase, gene not recorded; activated by Mg2+ (allosteric)
   enzyme: acetate kinase [Escherichia coli], encoded by ackA (b2296); cofactors: Mg2+; inhibited by p-chloromercuribenzoate; located in cytosol
   enzyme: acetate kinase [Chlamydomonas reinhardtii], encoded by ACK1 (A8J000); located in chloroplast
   enzyme: acetate kinase [Clostridium kluyveri], encoded by ackA (CKL_1391)
   enzyme: acetate kinase [Mycoplasma pneumoniae], encoded by ackA (MPN_533); located in cytosol
   enzyme: acetate kinase [Methanosarcina thermophila], encoded by ack

Genes (40): ST2300, porA, porB, porC, porD, pfoA, porG, porE, PFR1, AOAT1, alaA, GPT, TAA1, aat, AlaAT-2, alaC, GPT2, AOAT2, alaB, LDH1, D-ldh, ldhD, ldhA, vanH, pct, lcdA, lcdB, acrB, acrA, acrC, pta, eutD, PAT2, pduL, eutP, ackA, purT, ACK1, eutQ, ack
